Reaction: 1-Acenaphthalenol + NADP(+) = acetophenone + NADPH
Not balanced or not checked.
Compounds:
- 1-Acenaphthalenol (MNXM163727; envipathM:32de3cf4-e3e6-4168-956e-32fa5ddb0ce1/compound/289c71db-80e0-4143-af5d-9895a0ef9635), C12H10O, charge 0, SMILES OC1CC2=C3C(=CC=C2)C=CC=C31
- NADP(+) (MNXM5; chebi:58349), C21H25N7O17P3, charge -3, SMILES NC(=O)C1=CC=C[N+]([C@@H]2O[C@H](COP(=O)([O-])OP(=O)([O-])OC[C@H]3O[C@@H](N4C=NC5=C4N=CN=C5N)[C@H](OP(=O)([O-])[O-])[C@@H]3O)[C@@H](O)[C@H]2O)=C1
- acetophenone (MNXM1719; chebi:27632), C8H8O, charge 0, SMILES CC(=O)C1=CC=CC=C1
- NADPH (MNXM738702; chebi:57783), C21H26N7O17P3, charge -4, SMILES NC(=O)C1=CN([C@@H]2O[C@H](COP(=O)([O-])OP(=O)([O-])OC[C@H]3O[C@@H](N4C=NC5=C4N=CN=C5N)[C@H](OP(=O)([O-])[O-])[C@@H]3O)[C@@H](O)[C@H]2O)C=CC1

The same reaction in each source database:
- SABIO-RK: H+ + NADPH + Acetophenone = NADP+ + Acenaphthen-1-ol

Names: 3alpha-hydroxysteroid 3-dehydrogenase (Si-specific)
EC numbers: 1.1.1.50 (3alpha-hydroxysteroid 3-dehydrogenase (Si-specific))
Source identifiers: SABIO-RK 11285
MetaNetX MNXR130382
